A KEGG ortholog group

Pathways:
ATP-dependent chromatin remodeling (map03082)

Diseases:
Floating-Harbor syndrome (H02082)
Developmental delay with neuropsychiatric disorders (H02685)

Functional classification:
KEGG Orthology (KO) > Brite Hierarchies > Protein families: genetic information processing > Chromosome and associated proteins
Chromosome and associated proteins > Eukaryotic type > Chromatin remodeling factors > SRCAP complex
Chromosome and associated proteins > Eukaryotic type > Chromatin remodeling factors > SWR1 complex

The ortholog described above: helicase SRCAP/SWR1
KEGG ortholog K11661
Symbol: SRCAP, SWR1
EC: 5.6.2.-

Genes in model organisms:
Homo sapiens (human): SRCAP
Mus musculus (house mouse): Srcap
Drosophila melanogaster (fruit fly): dom
Caenorhabditis elegans (nematode): ssl-1
Saccharomyces cerevisiae (budding yeast): SWR1
Arabidopsis thaliana (thale cress): PIE1
Rattus norvegicus (rat): Srcap
Danio rerio (zebrafish): srcap
Schizosaccharomyces pombe (fission yeast): swr1
Oryza sativa japonica (Japanese rice): 4330371

References:
Cai Y et al. Purification and assay of the human INO80 and SRCAP chromatin remodeling complexes. Methods 40:312-7 (2006) doi:10.1016/j.ymeth.2006.06.023
Johnston H et al. Identification of a novel SNF2/SWI2 protein family member, SRCAP, which interacts with CREB-binding protein. J Biol Chem 274:16370-6 (1999) doi:10.1074/jbc.274.23.16370
Kobor MS et al. A protein complex containing the conserved Swi2/Snf2-related ATPase Swr1p deposits histone variant H2A.Z into euchromatin. PLoS Biol 2:E131 (2004) doi:10.1371/journal.pbio.0020131
